MNXR195956: S-adenosyl-L-methionine:aklanonic-acid O-methyltransferase

Reaction: S-adenosyl-L-homocysteine (MNXM1102167) + Aklanonic acid methyl ester (MNXM1370809) = S-adenosyl-L-methionine (MNXM1363767) + Aklanonic acid (MNXM1370807)
Mass and charge balanced.
EC numbers: 2.1.1.-; 2.1.1.288 (aklanonic acid methyltransferase)

The same reaction in each source database:
- ModelSEED rxn04512 (S-adenosyl-L-methionine:aklanonic-acid O-methyltransferase; R06680; S-adenosyl-L-methionine:aklanoate O-methyltransferase): S-Adenosyl-L-methionine + Aklanonic acid = S-Adenosyl-homocysteine + Aklanonic acid methyl ester
